Pathway figure: Meta-Analysis of Microarray Data of Rainbow Trout Fry Gonad Differentiation Modulated by Ethynylestradiol
Paper: Meta-Analysis of Microarray Data of Rainbow Trout Fry Gonad Differentiation Modulated by Ethynylestradiol. Sophie Depiereux, et al. PLoS One. 2015;10(9):e0135799. PMC4574709, Fig 2
Text mining of the figure suggests these Homo sapiens genes: RAD21, E2F4, SMAD4, MDM2, SKP2, BUB1, BUB3, PCNA, CDK2, CDK7, PLK1, CDC45, DBF4

Caption: In our study, the Cell Cycle is an example of a significantly enriched pathway resulting from the DAVID analysis. Red stars indicate genes belonging to the list of DEG submitted to the program. The background was made up of 16,977 Ensembl IDs (corresponding to the total number of identifiers on the Agilent 60K platform).
